Source: MetaCyc pathway diagram

Processes:
1. phosphoenolpyruvate + H+ <=> 3-phosphonopyruvate
   catalysed by: Ppm; phosphoenolpyruvate mutase (needs or is activated by Mg2+) (inhibited by oxalate, sulfite, nitrate, hydrogencarbonate); FrbD; RhiH; Fom1; phosphoenolpyruvate mutase; DhpE
2. acetyl-CoA + 3-phosphonopyruvate + H2O => coenzyme A + (R)-2-(phosphomethyl)malate + H+
   catalysed by: FrbC
3. (R)-2-(phosphomethyl)malate => 3-phosphonomethylmalate
4. 3-phosphonomethylmalate + H+ + A => 2-oxo-4-phosphonobutanoate + A(H2) + CO2
5. 2-oxo-4-phosphonobutanoate + an aminated amino group donor => a deaminated amino group donor + 2-amino-4-phosphonobutanoate
6. 2-amino-4-phosphonobutanoate + H+ + CTP => CMP-5'-3-aminopropylphosphonate + CO2 + diphosphate
   catalysed by: FrbH
7. O2 + NADPH + CMP-5'-3-aminopropylphosphonate => NADP+ + CMP-5'-N-hydroxy-3-aminopropylphosphonate + H2O
   catalysed by: FrbG
8. CMP-5'-N-hydroxy-3-aminopropylphosphonate + acetyl-CoA => CMP-5'-3-(N-acetyl-N-hydroxy)aminopropylphosphonate + coenzyme A
   catalysed by: FrbF
9. CMP-5'-3-(N-acetyl-N-hydroxy)aminopropylphosphonate + H2O => CMP + H+ + FR-900098
   catalysed by: FrbI
10. 2-oxoglutarate + FR-900098 + O2 => succinate + FR-33289 + CO2
   catalysed by: FrbJ

The pathway described above is: FR-900098 and FR-33289 antibiotics biosynthesis

Identifier: PWY-7419
